Curated chemical-gene interactions, Comparative Toxicogenomics Database
Organism: Bos taurus

Interactions in context:
- ALPI protein results in increased chemical synthesis of the compound (PMID 17705259)
- UGT1A6 protein results in increased glucuronidation of the compound (PMID 11324718)

Compound: Hymecromone (MeSH D006923)
